Organism: Thermosynechococcus vestitus (strain NIES-2133 / IAM M-273 / BP-1)

Sub-pathway: lipid IV(A) from (3R)-3-hydroxytetradecanoyl-[acyl-carrier-protein] and UDP-N-acetyl-alpha-D-glucosamine
Step 2 of 6: UDP-3-O-acyl-N-acetylglucosamine deacetylase, gene lpxC (tlr1790), UniProt Q8DI02, EC 3.5.1.108
  a UDP-3-O-[(3R)-3-hydroxyacyl]-N-acetyl-alpha-D-glucosamine + H2O = a UDP-3-O-[(3R)-3-hydroxyacyl]-alpha-D-glucosamine + acetate [RHEA:67816]
  Cofactors: Zn(2+)
  Evidence for the pathway: by sequence model

Pathway: lipid IV(A) biosynthesis (glycolipid biosynthesis) in Thermosynechococcus vestitus (strain NIES-2133 / IAM M-273 / BP-1).
